enviPath rule di-[C,O]-substituted Sulfoxide > di-[C,O]-substituted Sulfone: [#6,#8:3]-,:[#16;A;!$([#16+]([C])[C]):1](-,:[#6,#8:2])=[O:5]>>[#6,#8:3][S:1]([#6,#8:2])(=O)=[O:5]

[#6,#8:3]-,:[#16;A;!$([#16+]([C])[C]):1](-,:[#6,#8:2])=[O:5]
[$(*[S](=O)=O),$([#6][S;v5+]([#8-])([#6,#7])=O)]
[#6,#8:3][S:1]([#6,#8:2])(=O)=[O:5]
[$([#6,#7,#8][S]([#6,#7,#8])([#6,#7,#8])(=O)=O)]